1,3-bis(4-hydroxyphenyl)-4-methyl-5-(4-(2-piperidinylethoxy)phenol)-1H-pyrazole
Rattus norvegicus, Comparative Toxicogenomics Database, MeSH C524478

1,3-bis(4-hydroxyphenyl)-4-methyl-5-(4-(2-piperidinylethoxy)phenol)-1H-pyrazole results in decreased expression of mRNA:
- Prl (PMID 20419096)

1,3-bis(4-hydroxyphenyl)-4-methyl-5-(4-(2-piperidinylethoxy)phenol)-1H-pyrazole results in decreased expression of protein:
- Prl (PMID 20419096)

Interactions in context:
- 1,3-bis(4-hydroxyphenyl)-4-methyl-5-(4-(2-piperidinylethoxy)phenol)-1H-pyrazole inhibits the reaction [FSHB protein promotes the reaction [ESR1 protein binds to CREBBP protein]] (PMID 18511507)
- 1,3-bis(4-hydroxyphenyl)-4-methyl-5-(4-(2-piperidinylethoxy)phenol)-1H-pyrazole inhibits the reaction [FSHB protein promotes the reaction [ESR1 protein binds to CYP11A1 gene]] (PMID 18511507)
- 1,3-bis(4-hydroxyphenyl)-4-methyl-5-(4-(2-piperidinylethoxy)phenol)-1H-pyrazole inhibits the reaction [FSHB protein results in increased expression of CYP11A1 protein] (PMID 18511507)
- 1,3-bis(4-hydroxyphenyl)-4-methyl-5-(4-(2-piperidinylethoxy)phenol)-1H-pyrazole binds to and results in decreased activity of ESR1 protein (PMID 20419096)
- 1,3-bis(4-hydroxyphenyl)-4-methyl-5-(4-(2-piperidinylethoxy)phenol)-1H-pyrazole inhibits the reaction [FSHB protein promotes the reaction [ESR1 protein binds to HSD3B gene]] (PMID 18511507)
- 1,3-bis(4-hydroxyphenyl)-4-methyl-5-(4-(2-piperidinylethoxy)phenol)-1H-pyrazole inhibits the reaction [FSHB protein promotes the reaction [ESR1 protein binds to NCOA1 protein]] (PMID 18511507)
- 1,3-bis(4-hydroxyphenyl)-4-methyl-5-(4-(2-piperidinylethoxy)phenol)-1H-pyrazole inhibits the reaction [FSHB protein promotes the reaction [ESR1 protein binds to PPARGC1A protein]] (PMID 18511507)
- 1,3-bis(4-hydroxyphenyl)-4-methyl-5-(4-(2-piperidinylethoxy)phenol)-1H-pyrazole inhibits the reaction [Fulvestrant binds to and results in decreased activity of ESR1 protein] (PMID 20419096)
- [1,3-bis(4-hydroxyphenyl)-4-methyl-5-(4-(2-piperidinylethoxy)phenol)-1H-pyrazole results in decreased activity of ESR1 protein] which results in increased susceptibility to bisphenol S (PMID 25723814)
- 1,3-bis(4-hydroxyphenyl)-4-methyl-5-(4-(2-piperidinylethoxy)phenol)-1H-pyrazole inhibits the reaction [FSHB protein results in increased expression of HSD3B protein] (PMID 18511507)
- 1,3-bis(4-hydroxyphenyl)-4-methyl-5-(4-(2-piperidinylethoxy)phenol)-1H-pyrazole inhibits the reaction [notoginsenoside R1 inhibits the reaction [Lipopolysaccharides results in increased expression of IL1B mRNA]] (PMID 25738436)
- 1,3-bis(4-hydroxyphenyl)-4-methyl-5-(4-(2-piperidinylethoxy)phenol)-1H-pyrazole inhibits the reaction [notoginsenoside R1 inhibits the reaction [Lipopolysaccharides results in increased expression of IL6 mRNA]] (PMID 25738436)
- 1,3-bis(4-hydroxyphenyl)-4-methyl-5-(4-(2-piperidinylethoxy)phenol)-1H-pyrazole inhibits the reaction [Estradiol inhibits the reaction [Corticosterone results in increased phosphorylation of MAP3K7 protein]] (PMID 29625166)
- 1,3-bis(4-hydroxyphenyl)-4-methyl-5-(4-(2-piperidinylethoxy)phenol)-1H-pyrazole inhibits the reaction [notoginsenoside R1 inhibits the reaction [Lipopolysaccharides results in increased phosphorylation of and affects the localization of RELA protein]] (PMID 25738436)
- 1,3-bis(4-hydroxyphenyl)-4-methyl-5-(4-(2-piperidinylethoxy)phenol)-1H-pyrazole inhibits the reaction [Estradiol inhibits the reaction [[Oxygen deficiency co-treated with Oxygen] results in decreased activity of SOD2 protein]] (PMID 24465521)
- 1,3-bis(4-hydroxyphenyl)-4-methyl-5-(4-(2-piperidinylethoxy)phenol)-1H-pyrazole inhibits the reaction [notoginsenoside R1 inhibits the reaction [Lipopolysaccharides results in increased expression of TNF mRNA]] (PMID 25738436)
- 1,3-bis(4-hydroxyphenyl)-4-methyl-5-(4-(2-piperidinylethoxy)phenol)-1H-pyrazole inhibits the reaction [Estradiol inhibits the reaction [Corticosterone results in increased expression of TRAF6 protein]] (PMID 29625166)

Effects on cell and tissue processes:
- 1,3-bis(4-hydroxyphenyl)-4-methyl-5-(4-(2-piperidinylethoxy)phenol)-1H-pyrazole inhibits the reaction [1-(4-(6-bromobenzo(1,3)dioxol-5-yl)-3a,4,5,9b-tetrahydro-3H-cyclopenta(c)quinolin-8-yl)ethanone results in increased apoptotic process], in Insulin-Secreting Cells, Cell Line, Tumor (PMID 35461094)
- 1,3-bis(4-hydroxyphenyl)-4-methyl-5-(4-(2-piperidinylethoxy)phenol)-1H-pyrazole inhibits the reaction [bisphenol A results in increased apoptotic process], in Insulin-Secreting Cells, Cell Line, Tumor (PMID 35461094)
- 1,3-bis(4-hydroxyphenyl)-4-methyl-5-(4-(2-piperidinylethoxy)phenol)-1H-pyrazole results in increased apoptotic process, in Insulin-Secreting Cells, Cell Line, Tumor (PMID 35461094)
- 1,3-bis(4-hydroxyphenyl)-4-methyl-5-(4-(2-piperidinylethoxy)phenol)-1H-pyrazole inhibits the reaction [agathisflavone results in increased generation of neurons], in Cerebral Cortex, Neural Stem Cells (PMID 29425760)
- 1,3-bis(4-hydroxyphenyl)-4-methyl-5-(4-(2-piperidinylethoxy)phenol)-1H-pyrazole inhibits the reaction [notoginsenoside R1 inhibits the reaction [Lipopolysaccharides results in increased positive regulation of apoptotic process]], in Myocytes, Cardiac, Cell Line (PMID 25738436)
- 1,3-bis(4-hydroxyphenyl)-4-methyl-5-(4-(2-piperidinylethoxy)phenol)-1H-pyrazole inhibits the reaction [notoginsenoside R1 inhibits the reaction [Lipopolysaccharides results in increased positive regulation of inflammatory response]], in Myocytes, Cardiac, Cell Line (PMID 25738436)
- [1,3-bis(4-hydroxyphenyl)-4-methyl-5-(4-(2-piperidinylethoxy)phenol)-1H-pyrazole binds to and results in decreased activity of ESR1 protein] inhibits the reaction [amurensin G affects vasodilation], in Aorta, Thoracic (PMID 22982565)
